Pathway figure: Schematic view of (A) the NFKB signaling pathway and (B) the JAK-STAT signaling pathway that contribute to the pathogenesis of psoriasis and its novel targeting molecules
Paper: Molecular Mechanisms and Management of a Cutaneous Inflammatory Disorder: Psoriasis. Yu Ri Woo, et al. Int J Mol Sci. 2017 Dec;18(12):2684. PMC5751286, F2
Text mining of the figure suggests these Homo sapiens genes: IL19, IL6, IL24, MAVS

Caption: Schematic view of (A) the NF-κB signaling pathway and (B) the JAK-STAT signaling pathway that contribute to the pathogenesis of psoriasis and its novel targeting molecules. T-bar implies inhibition; The circled P represents phosphorylation; NF, nuclear factor κB; TNF, tumor necrosis factor; LPS, lipopolysaccharide; TLR, toll-like receptor; TCR, T-cell receptor; A3AR, A3 adenosine receptor; RIG-1, retinoic acid inducible-gene 1; JAK, Janus kinase; STAT, signal transducers and activators of transcription.
